# HAMP (hepcidin antimicrobial peptide)

Organism: Homo sapiens
Source: CollecTRI2
Regulator class: other regulator or complex
Content: signed links from curated resources and from text mining of abstracts (ExTRI2); counts in brackets are statements of an increase or a decrease

Repressed targets (4):
- BMP6 (bone morphogenetic protein 6): GOA
- SMAD7 (SMAD family member 7): GOA
- ATOH8 (atonal bHLH transcription factor 8): GOA
- ID1 (inhibitor of DNA binding 1): GOA
